Zfp59 (MGI:MGI:99206)
Organism: Mus musculus
Type: Gene Ontology causal activity model

Other statements:
- Zfp59 (located in nucleus (part of germ cell of testis; part of spermatid)) [PMID 8547218]